Organism: Bos taurus
Type: enzyme
EC: 2.6.1.13
General function: Amino acid transport and metabolism

Reactions:
Ornithine + Oxoglutaric acid <=> L-Glutamic-gamma-semialdehyde + L-Glutamic acid

Pathways:
Amino-acid biosynthesis; Arginine and Proline Metabolism (SMP0087178); L-glutamate 5-semialdehyde from L-ornithine: step 1/1; L-proline biosynthesis

Associated metabolites:
Ornithine; Pyridoxal 5'-phosphate

Protein: Ornithine aminotransferase, mitochondrial (gene OAT, UniProt Q3ZCF5, BMDBP01327)